LRPPRC (leucine rich pentatricopeptide repeat containing)
Homo sapiens, CollecTRI2

Regulator class: candidate transcription cofactor
Content: signed links from curated resources and from text mining of abstracts (ExTRI2); counts in brackets are statements of an increase or a decrease

Activated targets (21):
- ABCB1 (ATP binding cassette subfamily B member 1): ExTRI2 (3 up, 1 down); PMID 25089713, 15272088, 35484333
- ABCC1 (ATP binding cassette subfamily C member 1 (ABCC1 blood group)): ExTRI2 (2 up, 0 down); PMID 33649818
- BCL2 (BCL2 apoptosis regulator): ExTRI2 (4 up, 0 down); PMID 25379610, 31223111, 23822101
- CAT (catalase): ExTRI2; PMID 37789316
- CCND1 (cyclin D1): ExTRI2; PMID 30660488, 32383752
- CD274 (CD274 molecule): ExTRI2 (2 up, 0 down); PMID 37063837
- CDK6 (cyclin dependent kinase 6): ExTRI2; PMID 37452037
- COX8A (cytochrome c oxidase subunit 8A): ExTRI2; PMID 30995105
- FOXM1 (forkhead box M1): ExTRI2; PMID 37789316
- G6PC1 (glucose-6-phosphatase catalytic subunit 1): ExTRI2; PMID 17050673
- HSPD1 (heat shock protein family D (Hsp60) member 1): ExTRI2; PMID 23144451
- MVP (major vault protein): ExTRI2 (2 up, 0 down); PMID 15272088
- NOD2 (nucleotide binding oligomerization domain containing 2): ExTRI2; PMID 31040785
- NUP62 (nucleoporin 62): ExTRI2; PMID 32203162
- PCK1 (phosphoenolpyruvate carboxykinase 1): ExTRI2; PMID 17050673
- PLAU (plasminogen activator, urokinase): ExTRI2; PMID 30660488
- PRDX3 (peroxiredoxin 3): ExTRI2; PMID 37789316
- PTGS1 (prostaglandin-endoperoxide synthase 1): ExTRI2; PMID 21880015
- SOD2 (superoxide dismutase 2): ExTRI2; PMID 37789316
- STAT3 (signal transducer and activator of transcription 3): ExTRI2; PMID 25384216
- UCP1 (uncoupling protein 1): ExTRI2; PMID 18728005

Repressed targets (8):
- MYC (MYC proto-oncogene, bHLH transcription factor): ExTRI2 (1 up, 2 down); PMID 32383752, 34671012
- BAX (BCL2 associated X, apoptosis regulator): ExTRI2; PMID 25379610
- TCF4 (transcription factor 4): ExTRI2; PMID 34551310
- DCTN6 (dynactin subunit 6): ExTRI2; PMID 32203162
- CASP3 (caspase 3): ExTRI2; PMID 25379610
- CDKN1A (cyclin dependent kinase inhibitor 1A): ExTRI2; PMID 32149459
- FOXO4 (forkhead box O4): ExTRI2; PMID 32149459
- YAP1 (Yes1 associated transcriptional regulator): ExTRI2 (1 up, 1 down); PMID 32203162, 29346075

Targets with no sign in the literature, given a positive sign by the database's default rules (13):
- ARPP21 (cAMP regulated phosphoprotein 21): ExTRI2; PMID 34114461
- CACNA2D1 (calcium voltage-gated channel auxiliary subunit alpha2delta 1): ExTRI2; PMID 34114461
- COX4I1 (cytochrome c oxidase subunit 4I1): ExTRI2; PMID 21880015
- HHATL (hedgehog acyltransferase like): ExTRI2; PMID 34114461
- HLA-B (major histocompatibility complex, class I, B): ExTRI2; PMID 33724691
- HLA-DOA (major histocompatibility complex, class II, DO alpha): ExTRI2; PMID 33724691
- METTL3 (methyltransferase 3, N6-adenosine-methyltransferase complex catalytic subunit): ExTRI2; PMID 36518679, 37842565
- MPPED1 (metallophosphoesterase domain containing 1): ExTRI2; PMID 34114461
- NF1 (neurofibromin 1): ExTRI2; PMID 31178748
- PIGG (phosphatidylinositol glycan anchor biosynthesis class G (EMM blood group)): ExTRI2; PMID 34114461
- PPFIA3 (PPFI scaffold protein A3): ExTRI2; PMID 34114461
- RIMS1 (regulating synaptic membrane exocytosis 1): ExTRI2; PMID 34114461
- WDR77 (WD repeat domain 77): ExTRI2; PMID 34114461
